Transport in an organism that the file does not name
Subsystem of Published model iCR744, a genome-scale metabolic model of an organism that the file does not name. It holds 68 reactions and 133 genes.
The model file names no subsystems; reactions are grouped by the subsystem or pathway that their identifiers have in BiGG, VMH, KEGG or MetaCyc, so a group may be only a fragment of its pathway.

- h2 [extracellular] + 2 h [cytoplasm] + mqn7 [cytoplasm] → 2 h [extracellular] + mql7 [cytoplasm]. hydrogen dehydrogenase menquinone (2 H+), encoded by Rfer_4089 and Rfer_4088 and Rfer_4091 and Rfer_4090.
- arab-L [extracellular] + atp [cytoplasm] + h2o [cytoplasm] → adp [cytoplasm] + arab-L [cytoplasm] + h [cytoplasm] + pi [cytoplasm]. L-arabinose transport via ABC system (EC 3.6.3.17), encoded by Rfer_1101 or Rfer_1099 or Rfer_1100.
- bz [extracellular] + h [extracellular] ⇌ bz [cytoplasm] + h [cytoplasm]. benzoate transport in/out via proton symport, no gene assigned.
- atp [cytoplasm] + ca2 [cytoplasm] + h2o [cytoplasm] → adp [cytoplasm] + ca2 [extracellular] + h [cytoplasm] + pi [cytoplasm]. calcium efflux  via ABC system (EC 3.6.3, 3.6.3.8), encoded by Rfer_0492 or Rfer_1665.
- cobalt2 [cytoplasm] ⇌ cobalt2 [extracellular]. cobalt transport in/out via permease (no H+), encoded by Rfer_3748.
- cro4 [extracellular] + h [extracellular] ⇌ cro4 [cytoplasm] + h [cytoplasm]. chromate transport in/out via proton symport, encoded by Rfer_2824 or Rfer_2447.
- 2ddglcn [extracellular] + h [extracellular] ⇌ 2ddglcn [cytoplasm] + h [cytoplasm]. 2-dehydro-3-deoxy-D-gluconate transport via proton symport, reversible, encoded by Rfer_3567.
- atp [cytoplasm] + fe2 [extracellular] + h2o [cytoplasm] → adp [cytoplasm] + fe2 [cytoplasm] + h [cytoplasm] + pi [cytoplasm]. iron (II) transport via ABC system, encoded by Rfer_0064.
- atp [cytoplasm] + fe3 [extracellular] + h2o [cytoplasm] → adp [cytoplasm] + fe3 [cytoplasm] + h [cytoplasm] + pi [cytoplasm]. iron (III) transport via ABC system (EC 3.6.3.30), encoded by Rfer_1595 and Rfer_1594 and Rfer_2758.
- atp [cytoplasm] + fru [extracellular] + h2o [cytoplasm] → adp [cytoplasm] + fru [cytoplasm] + h [cytoplasm] + pi [cytoplasm]. D-fructose transport via ABC system, encoded by Rfer_1901 and Rfer_1903 and Rfer_1902.
- atp [cytoplasm] + glc-D [extracellular] + h2o [cytoplasm] → adp [cytoplasm] + glc-D [cytoplasm] + h [cytoplasm] + pi [cytoplasm]. D-glucose transport via ABC system (EC 3.6.3.17), encoded by Rfer_1093 or Rfer_1096 or Rfer_1097 or Rfer_1095.
- glc-D [extracellular] + pep [cytoplasm] → g6p [cytoplasm] + pyr [cytoplasm]. D-glucose transport via PEP:Pyr PTS, encoded by Rfer_0602 or Rfer_0601 or Rfer_0603.
- atp [cytoplasm] + h2o [cytoplasm] + ile-L [extracellular] → adp [cytoplasm] + h [cytoplasm] + ile-L [cytoplasm] + pi [cytoplasm]. L-isoleucine transport via ABC system, encoded by (Rfer_0269 and Rfer_1004 and Rfer_1835 and Rfer_1837 and Rfer_1838 and Rfer_1836) or (Rfer_2588 and Rfer_1002 and Rfer_2589 and Rfer_2587 and Rfer_2586).
- h [extracellular] + lac-L [extracellular] ⇌ h [cytoplasm] + lac-L [cytoplasm]. L-lactate reversible transport via proton symport, no gene assigned.
- atp [cytoplasm] + h2o [cytoplasm] + leu-L [extracellular] → adp [cytoplasm] + h [cytoplasm] + leu-L [cytoplasm] + pi [cytoplasm]. L-leucine transport via ABC system, encoded by (Rfer_0269 and Rfer_1004 and Rfer_1835 and Rfer_1837 and Rfer_1838 and Rfer_1836) or (Rfer_2588 and Rfer_1002 and Rfer_2589 and Rfer_2587 and Rfer_2586).
- atp [cytoplasm] + h2o [cytoplasm] + mn2 [extracellular] → adp [cytoplasm] + h [cytoplasm] + mn2 [cytoplasm] + pi [cytoplasm]. manganese transport via ABC system (EC 3.6.3.35), encoded by Rfer_2052 or Rfer_2053 or Rfer_2051.
- h [extracellular] + no2 [cytoplasm] → h [cytoplasm] + no2 [extracellular]. nitrite transport out via proton antiport, encoded by Rfer_2790.
- h [extracellular] + pi [extracellular] ⇌ h [cytoplasm] + pi [cytoplasm]. phosphate transport in/out via proton symporter, encoded by Rfer_1399.
- h2o [cytoplasm] + ppi [cytoplasm] → h [extracellular] + 2 pi [cytoplasm]. inorganic diphosphatase (one proton translocation) (EC 3.6.1.1), encoded by Rfer_1472.
- h [extracellular] + ppa [extracellular] ⇌ h [cytoplasm] + ppa [cytoplasm]. propionate transport in/out via proton symport, no gene assigned.
- atp [cytoplasm] + h2o [cytoplasm] + rib-D [extracellular] → adp [cytoplasm] + h [cytoplasm] + pi [cytoplasm] + rib-D [cytoplasm]. D-ribose transport via ABC system (EC 3.6.3.17), encoded by Rfer_3129 or Rfer_0437 or Rfer_3130 or Rfer_0439 or Rfer_0438 or Rfer_3131.
- atp [cytoplasm] + h2o [cytoplasm] + so4 [extracellular] → adp [cytoplasm] + h [cytoplasm] + pi [cytoplasm] + so4 [cytoplasm]. sulfate transport via ABC system (EC 3.6.3.25), encoded by Rfer_1761 or Rfer_1759 or Rfer_1781 or Rfer_1760.
- atp [cytoplasm] + h2o [cytoplasm] + tsul [extracellular] → adp [cytoplasm] + h [cytoplasm] + pi [cytoplasm] + tsul [cytoplasm]. thiosulfate transport via ABC system (EC 3.6.3.25), encoded by Rfer_1761 or Rfer_1759 or Rfer_1781 or Rfer_1760.
- h [extracellular] + ura [extracellular] ⇌ h [cytoplasm] + ura [cytoplasm]. uracil transport in/out via proton symport, encoded by Rfer_0069.
- atp [cytoplasm] + h2o [cytoplasm] + val-L [extracellular] → adp [cytoplasm] + h [cytoplasm] + pi [cytoplasm] + val-L [cytoplasm]. L-valine transport via ABC system, encoded by (Rfer_0269 and Rfer_1004 and Rfer_1835 and Rfer_1837 and Rfer_1838 and Rfer_1836) or (Rfer_2588 and Rfer_1002 and Rfer_2589 and Rfer_2587 and Rfer_2586).
- ac [extracellular] + h [extracellular] ⇌ ac [cytoplasm] + h [cytoplasm]. acetate transport in/out via proton symport, encoded by Rfer_3782.
- atp [cytoplasm] + buts [extracellular] + h2o [cytoplasm] → adp [cytoplasm] + buts [cytoplasm] + h [cytoplasm] + pi [cytoplasm]. butanesulfonate transport via ABC system, encoded by Rfer_1775 and Rfer_1776 and Rfer_1778.
- atp [cytoplasm] + eths [extracellular] + h2o [cytoplasm] → adp [cytoplasm] + eths [cytoplasm] + h [cytoplasm] + pi [cytoplasm]. ethanesulfonate transport via ABC system, encoded by Rfer_1775 and Rfer_1776 and Rfer_1778.
- etoh [extracellular] ⇌ etoh [cytoplasm]. ethanol transport in/out via diffusion, no gene assigned.
- atp [cytoplasm] + gln-L [extracellular] + h2o [cytoplasm] → adp [cytoplasm] + gln-L [cytoplasm] + h [cytoplasm] + pi [cytoplasm]. L-glutamine transport via ABC system (EC 3.6.3.21), encoded by Rfer_3807 or Rfer_3809 or Rfer_3808 or Rfer_0966 or Rfer_4160 or Rfer_0968.
- atp [cytoplasm] + glyc3p [extracellular] + h2o [cytoplasm] → adp [cytoplasm] + glyc3p [cytoplasm] + h [cytoplasm] + pi [cytoplasm]. sn-Glycerol 3-phosphate transport via ABC system (EC 3.6.3.20), encoded by Rfer_1287 or Rfer_1284 or Rfer_1285 or Rfer_1286.
- h2o [extracellular] ⇌ h2o [cytoplasm]. H2O transport via diffusion, no gene assigned.
- atp [cytoplasm] + h2o [cytoplasm] + hexs [extracellular] → adp [cytoplasm] + h [cytoplasm] + hexs [cytoplasm] + pi [cytoplasm]. hexanesulfonate transport via ABC system, encoded by Rfer_1775 and Rfer_1776 and Rfer_1778.
- h [extracellular] + hom-L [cytoplasm] → h [cytoplasm] + hom-L [extracellular]. Homoserine efflux, encoded by Rfer_3462.
- atp [cytoplasm] + h2o [cytoplasm] + istnt [extracellular] → adp [cytoplasm] + h [cytoplasm] + istnt [cytoplasm] + pi [cytoplasm]. Isethionate transport via ABC system, encoded by Rfer_1775 and Rfer_1776 and Rfer_1778.
- atp [cytoplasm] + h2o [cytoplasm] + met-L [extracellular] → adp [cytoplasm] + h [cytoplasm] + met-L [cytoplasm] + pi [cytoplasm]. L-methionine transport via ABC system, encoded by Rfer_1770 or Rfer_1772 or Rfer_1771.
- atp [cytoplasm] + h2o [cytoplasm] + met-D [extracellular] → adp [cytoplasm] + h [cytoplasm] + met-D [cytoplasm] + pi [cytoplasm]. D-methionine transport via ABC system, encoded by Rfer_1770 or Rfer_1772 or Rfer_1771.
- atp [cytoplasm] + h2o [cytoplasm] + mobd [extracellular] → adp [cytoplasm] + h [cytoplasm] + mobd [cytoplasm] + pi [cytoplasm]. molybdate transport via ABC system (EC 3.6.3.29), encoded by Rfer_2858 or Rfer_2859 or Rfer_2860.
- atp [cytoplasm] + h2o [cytoplasm] + mops [extracellular] → adp [cytoplasm] + h [cytoplasm] + mops [cytoplasm] + pi [cytoplasm]. MOPS transport via ABC system, encoded by Rfer_1775 and Rfer_1776 and Rfer_1778.
- no2 [cytoplasm] + no3 [extracellular] → no2 [extracellular] + no3 [cytoplasm]. nitrate transport in via nitrite antiport, encoded by Rfer_2791.
- atp [cytoplasm] + h2o [cytoplasm] + pi [extracellular] → adp [cytoplasm] + h [cytoplasm] + 2 pi [cytoplasm]. phosphate transport via ABC system (EC 3.6.3.27), encoded by Rfer_0583 or Rfer_0580 or Rfer_0582 or Rfer_0581.
- atp [cytoplasm] + h2o [cytoplasm] + ppn [extracellular] → adp [cytoplasm] + h [cytoplasm] + pi [cytoplasm] + ppn [cytoplasm]. phosphonate transport via ABC system, encoded by (Rfer_0140 and Rfer_0141) or (Rfer_0184 and Rfer_0183 and Rfer_0185).
- atp [cytoplasm] + h2o [cytoplasm] + ptrc [extracellular] → adp [cytoplasm] + h [cytoplasm] + pi [cytoplasm] + ptrc [cytoplasm]. putrescine transport via ABC system (EC 3.6.3.31), encoded by Rfer_0888 or Rfer_0353 or Rfer_0354 or Rfer_0352 or Rfer_0887 or Rfer_0355 or Rfer_3242 or Rfer_0889.
- atp [cytoplasm] + h2o [cytoplasm] + spmd [extracellular] → adp [cytoplasm] + h [cytoplasm] + pi [cytoplasm] + spmd [cytoplasm]. spermidine transport via ABC system (EC 3.6.3.31), encoded by Rfer_0888 or Rfer_0887 or Rfer_3242 or Rfer_0889.
- atp [cytoplasm] + h2o [cytoplasm] + sula [extracellular] → adp [cytoplasm] + h [cytoplasm] + pi [cytoplasm] + sula [cytoplasm]. sulfoacetate transport via ABC system, encoded by Rfer_1775 and Rfer_1776 and Rfer_1778.
- 2 ficytcc [cytoplasm] + ubq8h2 [cytoplasm] → 2 focytcc [cytoplasm] + 2 h [extracellular] + ubq8 [cytoplasm]. cytochrome-c reductase (ubiquinol8: 2 protons translocated), encoded by Rfer_2964 or Rfer_2965 or Rfer_2966.
- 3 h [cytoplasm] + nadh [cytoplasm] + ubq8 [cytoplasm] → 2 h [extracellular] + nad [cytoplasm] + ubq8h2 [cytoplasm]. NADH dehydrogenase (Ubiquinone-8 & 2 protons), encoded by Rfer_1500 and Rfer_1505 and Rfer_1504 and Rfer_1506 and Rfer_1493 and Rfer_1503 and Rfer_1495 and Rfer_1496 and Rfer_1498 and Rfer_1494 and Rfer_1502 and Rfer_1499 and Rfer_1497 and Rfer_1501.
- atp [cytoplasm] + cd2 [cytoplasm] + h2o [cytoplasm] → adp [cytoplasm] + cd2 [extracellular] + h [cytoplasm] + pi [cytoplasm]. cadmium transport out via ABC system (EC 3.6.3.3, 3.6.3.46), encoded by Rfer_0854.
- atp [cytoplasm] + cd2 [extracellular] + h2o [cytoplasm] → adp [cytoplasm] + cd2 [cytoplasm] + h [cytoplasm] + pi [cytoplasm]. cadmium transport in via ABC system (EC 3.6.3.46), encoded by Rfer_0854.
- cd2 [cytoplasm] + h [extracellular] + k [extracellular] → cd2 [extracellular] + h [cytoplasm] + k [cytoplasm]. cadminum transport out via antiport, encoded by Rfer_0413 and Rfer_0412 and Rfer_0411.
- h [extracellular] + k [extracellular] ⇌ h [cytoplasm] + k [cytoplasm]. potassium transport in/out via proton symport, encoded by Rfer_0764 or Rfer_2542 or Rfer_4238.
- k [cytoplasm] + nh4 [extracellular] → k [extracellular] + nh4 [cytoplasm]. ammonium transport out via K+ antiport, encoded by Rfer_0519.
- cobalt2 [cytoplasm] + h [extracellular] + k [extracellular] → cobalt2 [extracellular] + h [cytoplasm] + k [cytoplasm]. cobalt transport out via proton antiporter, encoded by Rfer_0413 and Rfer_0412 and Rfer_0411.
- h [extracellular] + k [extracellular] + zn2 [cytoplasm] → h [cytoplasm] + k [cytoplasm] + zn2 [extracellular]. zinc transport out via antiport, encoded by Rfer_0413 and Rfer_0412 and Rfer_0411.
- atp [cytoplasm] + h2o [cytoplasm] + zn2 [extracellular] → adp [cytoplasm] + h [cytoplasm] + pi [cytoplasm] + zn2 [cytoplasm]. zinc transport in via ABC system, encoded by Rfer_2052 or Rfer_2053 or Rfer_2051.
- atp [cytoplasm] + cu2 [extracellular] + h2o [cytoplasm] → adp [cytoplasm] + cu2 [cytoplasm] + h [cytoplasm] + pi [cytoplasm]. Copper transport via ABC system (EC 3.6.3.4), encoded by Rfer_1144 or Rfer_0418.
- atp [cytoplasm] + cu2 [cytoplasm] + h2o [cytoplasm] → adp [cytoplasm] + cu2 [extracellular] + h [cytoplasm] + pi [cytoplasm]. Copper export via ATPase (EC 3.6.3, 3.6.3.4), encoded by Rfer_0024.
- atp [cytoplasm] + h2o [cytoplasm] + mg2 [extracellular] → adp [cytoplasm] + h [cytoplasm] + mg2 [cytoplasm] + pi [cytoplasm]. magnesium transport via ABC system (EC 3.6.3.2), encoded by Rfer_0493.
- mg2 [cytoplasm] ⇌ mg2 [extracellular]. magnesium transport in/out via permease (no H+), encoded by Rfer_3748.
- atp [cytoplasm] + h2o [cytoplasm] + ni2 [extracellular] → adp [cytoplasm] + h [cytoplasm] + ni2 [cytoplasm] + pi [cytoplasm]. nickel transport via ABC system (EC 3.6.3.24), encoded by Rfer_0981 or Rfer_1952 or Rfer_1951 or Rfer_0984 or Rfer_3103.
- ni2 [cytoplasm] ⇌ ni2 [extracellular]. nickel transport in/out via permease (no H+), encoded by Rfer_3748.
- na1 [extracellular] + pro-L [extracellular] ⇌ na1 [cytoplasm] + pro-L [cytoplasm]. L-proline:Na+ symporter, encoded by Rfer_2192.
- fum [extracellular] + na1 [extracellular] ⇌ fum [cytoplasm] + na1 [cytoplasm]. fumarate transport in/out via sodium symport, encoded by Rfer_1440.
- fum [extracellular] + succ [cytoplasm] ⇌ fum [cytoplasm] + succ [extracellular]. dicarboyxlic acid transporter (succinate:fumarate), encoded by Rfer_3576 or Rfer_3845.
- na1 [extracellular] + succ [extracellular] ⇌ na1 [cytoplasm] + succ [cytoplasm]. succinate transporter in/out via sodium symport, encoded by Rfer_1440.
- mal-L [extracellular] + na1 [extracellular] ⇌ mal-L [cytoplasm] + na1 [cytoplasm]. malate/sodium symporter, encoded by Rfer_1440.
- 2 h [extracellular] + na1 [cytoplasm] → 2 h [cytoplasm] + na1 [extracellular]. sodium proton antiporter (H:NA is 2), encoded by Rfer_2582.
- na1 [extracellular] + orot [extracellular] ⇌ na1 [cytoplasm] + orot [cytoplasm]. orotate transport via sodium symport, encoded by Rfer_1440.

Genes: Rfer_2964, Rfer_2965, Rfer_2966, Rfer_4089, Rfer_4088, Rfer_4091, Rfer_4090, Rfer_1500, Rfer_1505, Rfer_1504, Rfer_1506, Rfer_1493, Rfer_1503, Rfer_1495, Rfer_1496, Rfer_1498, Rfer_1494, Rfer_1502, Rfer_1499, Rfer_1497, Rfer_1501, Rfer_1101, Rfer_1099, Rfer_1100, Rfer_0492, Rfer_1665, Rfer_0854, Rfer_0413, Rfer_0412, Rfer_0411, Rfer_3748, Rfer_2824, Rfer_2447, Rfer_1144, Rfer_0418, Rfer_0024, Rfer_3567, Rfer_0064, Rfer_1595, Rfer_1594, Rfer_2758, Rfer_1901, Rfer_1903, Rfer_1902, Rfer_1093, Rfer_1096, Rfer_1097, Rfer_1095, Rfer_0602, Rfer_0601, Rfer_0603, Rfer_0269, Rfer_1004, Rfer_1835, Rfer_1837, Rfer_1838, Rfer_1836, Rfer_2588, Rfer_1002, Rfer_2589, Rfer_2587, Rfer_2586, Rfer_0764, Rfer_2542, Rfer_4238, Rfer_0493, Rfer_2052, Rfer_2053, Rfer_2051, Rfer_0519, Rfer_0981, Rfer_1952, Rfer_1951, Rfer_0984, Rfer_3103, Rfer_2790, Rfer_1399, Rfer_1472, Rfer_2192, Rfer_3129, Rfer_0437, Rfer_3130, Rfer_0439, Rfer_0438, Rfer_3131, Rfer_1761, Rfer_1759, Rfer_1781, Rfer_1760, Rfer_0069, Rfer_3782, Rfer_1775, Rfer_1776, Rfer_1778, Rfer_1440, Rfer_3807, Rfer_3809, Rfer_3808, Rfer_0966, Rfer_4160, Rfer_0968, Rfer_1287, Rfer_1284, Rfer_1285, Rfer_1286, Rfer_3462, Rfer_1770, Rfer_1772, Rfer_1771, Rfer_2858, Rfer_2859, Rfer_2860, Rfer_2582, Rfer_2791, Rfer_0583, Rfer_0580, Rfer_0582, Rfer_0581, Rfer_0140, Rfer_0141, Rfer_0184, Rfer_0183, Rfer_0185, Rfer_0888, Rfer_0353, Rfer_0354, Rfer_0352, Rfer_0887, Rfer_0355, Rfer_3242, Rfer_0889, Rfer_3576, Rfer_3845